Receptor: PLXNA4+PLXNA2+NRP2
Organism: Homo sapiens

Ligands in cell-cell communication lists:
- SEMA3B (Semaphorin-3B): listed by ICELLNET v2; Semaphorin; PMID 25335892